PRPSAP2: innate immunity interactions
Curated in InnateDB. Organism: Homo sapiens.

PRPSAP2 interacts with YWHAE (physical association). anti tag coimmunoprecipitation, epithelial cell, embryonic kidney cell line, PMID 20462248; affinity chromatography technology, PMID 20462248